alpha-amanitin biosynthetic gene cluster (FunBGCs FBGC00489)

Organism: Galerina marginata CBS 339.88
Core enzymes: RiPP PP

Genes, in cluster order
- GmPOPB (GALMADRAFT_78538; KDR68475.1): prolyl oligopeptidase GmPOPB
- GmFMO1 (GALMADRAFT_104945; KDR68385.1): FAD-dependent monooxygenase GmFMO1
- GmAMA1-1 (GALMADRAFT_1387421; KDR68474.1): alpha-amanitin proprotein GmAMA1-1

References: PMID 35533275, doi:10.1073/pnas.2201113119